Reaction: 1-Acylglycerophosphoinositol + Acyl-CoA = CoA + 1-Phosphatidyl-D-myo-inositol
Not balanced or not checked.
Compounds:
- 1-Acylglycerophosphoinositol (MNXM1370031; keggC:C03819), C10H18O12P*, charge 0, SMILES [*]C(=O)OC[C@@H](O)COP(=O)(O)O[C@@H]1[C@H](O)[C@H](O)[C@@H](O)[C@H](O)[C@H]1O
- Acyl-CoA (MNXM729259; keggC:C00040), C22H35N7O17P3S*, charge 0, SMILES [*]C(=O)SCCNC(=O)CCNC(=O)[C@H](O)C(C)(C)COP(=O)(O)OP(=O)(O)OC[C@H]1O[C@@H](N2C=NC3=C2N=CN=C3N)[C@H](O)[C@@H]1OP(=O)(O)O
- CoA (MNXM727276; chebi:57287), C21H32N7O16P3S, charge -4, SMILES CC(C)(COP(=O)([O-])OP(=O)([O-])OC[C@H]1O[C@@H](N2C=NC3=C2N=CN=C3N)[C@H](O)[C@@H]1OP(=O)([O-])[O-])[C@@H](O)C(=O)NCCC(=O)NCCS
- 1-Phosphatidyl-D-myo-inositol (MNXM730330; keggC:C01194), C11H17O13P*2, charge 0, SMILES [*]C(=O)OCC(COP(=O)(O)O[C@@H]1[C@H](O)[C@H](O)[C@@H](O)[C@H](O)[C@H]1O)OC([*])=O

The same reaction in each source database:
- KEGG: Acyl-CoA + 1-Acylglycerophosphoinositol <=> CoA + 1-Phosphatidyl-D-myo-inositol

Names: acyl-CoA:1-acyl-sn-glycero-3-phosphoinositol O-acyltransferase
EC numbers: 2.3.1.-
Source identifiers: KEGG R09034
MetaNetX MNXR112486
